Drug: Halofuginone (INN)
KEGG drug D08034
Also called: Halocur [veterinary] (TN)

## Properties
* Formula: C16H17BrClN3O3
* Exact mass: 413.0142
* Mol weight: 414.68

## Efficacy
* Antiprotozoal, Coccidiostat (veterinary)

## Targets
* glutamyl-prolyl-tRNA synthetase (EPRS)

## Pathways of the targets
* Porphyrin metabolism (ko00860)
* Aminoacyl-tRNA biosynthesis (ko00970)

## Comment
* Febrifugine derivative
* Chemical structure group: DG02890

## Cross-references
* CAS: 55837-20-2
* PubChem: 96024727
* LigandBox: D08034
* NIKKAJI: J349.642B
